Organism: Homo sapiens
Source: OmniPath curated transcription factor targets

Targets, with the resources that list them (1):
- FCGR3B (Fc gamma receptor IIIb): CollecTRI, SIGNOR; PMID 11470777

Transcription factor: ZNF91 (zinc finger protein 91)
